Alpha-glycerophosphate cycle in Drosophila melanogaster (Fruit fly)

Class: Phospholipid metabolism

Member: Glycerol-3-phosphate dehydrogenase [NAD(+)], cytoplasmic, gene Gpdh1, UniProt P13706, EC 1.1.1.8
  sn-glycerol 3-phosphate + NAD(+) = dihydroxyacetone phosphate + NADH + H(+) [RHEA:11092]
  Location: Cytoplasm
